Pathway figure: Relation of the sulfur amino acid cycle, carnitine biosynthesis pathway, Gamma-glutamyl cycle and glutathione metabolism, and taurine pathway
Paper: Low serum ω-3 and ω-6 polyunsaturated fatty acids and other metabolites are associated with poor linear growth in young children from rural Malawi. Richard D Semba, et al. Am J Clin Nutr. 2017 Dec;106(6):1490-1499. PMC5698844, FIGURE 2
Text mining of the figure suggests these Homo sapiens genes: ACSM3

Caption: Relation of the sulfur amino acid cycle, carnitine biosynthesis pathway, γ-glutamyl cycle and glutathione metabolism, and taurine pathway. The thick up and down arrows indicate higher or lower serum metabolite concentrations in children with stunting, respectively. THF, tetrahydrofolate.
